A KEGG ortholog group

[Functional classification]
KEGG Orthology (KO) > Brite Hierarchies > Protein families: metabolism > Glycosyltransferases
Glycosyltransferases > N-Glycan biosynthesis > Dol-linked oligosaccharide

The ortholog described above: dolichol-phosphate hexosyltransferase
KEGG ortholog K23684
Symbol: aglJ, agl28
EC: 2.4.1.-

[Cross-references]
COG: COG0463
CAZy: GT2

[References]
Kaminski L et al. AglJ adds the first sugar of the N-linked pentasaccharide decorating the Haloferax volcanii S-layer glycoprotein. J Bacteriol 192:5572-9 (2010) doi:10.1128/JB.00705-10
